iKS1317 (BioModels BIOMD0000001087): Benzoate degradation
Organism: an unnamed organism
11 reactions and 27 genes.
The model assigns no subsystems; reactions are grouped by the KEGG pathway of their KEGG reaction, so a group may be only a fragment of its pathway.

1. protocatechuate 3,4-dioxygenase (PCADYOX), EC 1.13.11.3
   3,4-Dihydroxybenzoate + O2 => cis,cis-Butadiene-1,2,4-tricarboxylate + 2 H+  (cytoplasm)
   Genes: SCO6699 and SCO6700
   Rhea 10087; KEGG R01631; MetaNetX MNXR2865

2. 3-carboxy-cis,cis-muconate cycloisomerase (MUCCY), EC 5.5.1.2
   cis,cis-Butadiene-1,2,4-tricarboxylate + H+ => 4-Carboxymuconolactone  (cytoplasm)
   Genes: SCO6698
   Rhea 23659; KEGG R03307; MetaNetX MNXR3066

3. 4-carboxymuconolactone decarboxylase (CMLDC), EC 4.1.1.44
   4-Carboxymuconolactone + H+ => 5-Oxo-4,5-dihydrofuran-2-acetate + CO2  (cytoplasm)
   Genes: SC3A7.07 or SCO6697 or SCH18.08
   KEGG R03470; MetaNetX MNXR2846

4. 3-oxoadipate enol-lactone hydrolase (OXOAEL), EC 3.1.1.24
   5-Oxo-4,5-dihydrofuran-2-acetate + H2O => 3-Oxoadipate + H+  (cytoplasm)
   Genes: SC3A7.07 or SCO6697
   Rhea 10187; KEGG R02991; MetaNetX MNXR69200

5. 3-oxoadipate CoA-transferase (3OADPCOAT), EC 2.8.3.6
   3-Oxoadipate + Succinyl-CoA => 3-Oxoadipyl-CoA + Succinate  (cytoplasm)
   Genes: SCO6702 and SCO6703
   Rhea 12051; KEGG R02990; MetaNetX MNXR2842

6. 3-oxoadipyl-CoA thiolase (3OXCOAT), EC 2.3.1.174
   Coenzyme A + 3-Oxoadipyl-CoA => Acetyl-CoA + Succinyl-CoA  (cytoplasm)
   Genes: SCO6701 or pcaF or SCE25.20 or SC5F2A.14
   Rhea 19484; KEGG R00829; MetaNetX MNXR81367

7. acetyl-CoA C-acetyltransferase (ACACT1r), EC 2.3.1.9
   2 Acetyl-CoA <=> Acetoacetyl-CoA + Coenzyme A  (cytoplasm)
   Genes: SCE25.20 or SCD35.09 or SC8F4.03 or SC5F2A.14 or SC6A5.37
   Rhea 21039; KEGG R00238; MetaNetX MNXR31450

8. 3-hydroxyacyl-CoA dehydratase (3-hydroxybutanoyl-CoA) (ECOAH1), EC 4.2.1.17
   (S)-3-Hydroxybutanoyl-CoA <=> Crotonoyl-CoA + H2O  (cytoplasm)
   Genes: SC5F2A.15 or SCD10.16
   Rhea 26561; KEGG R03026; MetaNetX MNXR3051

9. 3-hydroxybutyryl-CoA dehydrogenase (HBCO_nadp), EC 1.1.1.157
   (S)-3-Hydroxybutanoyl-CoA + Nicotinamide adenine dinucleotide phosphate => Acetoacetyl-CoA + H+ + Nicotinamide adenine dinucleotide phosphate - reduced  (cytoplasm)
   Genes: SCBAC19F3.11 or SCI35.13 or SCH69.04c or 2SC6G5.29 or SCO6475
   KEGG R01976; MetaNetX MNXR69539

10. 2-oxopent-4-enoate hydratase (OP4ENH3), EC 4.2.1.80
   H2O + 2-oxopent-4-enoate => 4-hydroxy-2-ketovalerate  (cytoplasm)
   Genes: SCP1299 or SCP155c
   KEGG R02601; MetaNetX MNXR3896

11. cyclase (HOPNTAL3), EC 4.1.3.39
   4-hydroxy-2-ketovalerate => Acetaldehyde + Pyruvate  (cytoplasm)
   Genes: SC4G6.17c or SCP1301 or SCP153c
   KEGG R00750; MetaNetX MNXR69562

Genes: SCO6701, pcaF, SCE25.20, SC5F2A.14, SCO6702, SCO6703, SC3A7.07, SCO6697, SCH18.08, SCO6698, SCO6699, SCO6700, SCD35.09, SC8F4.03, SC6A5.37, SC5F2A.15, SCD10.16, SCBAC19F3.11, SCI35.13, SCH69.04c, 2SC6G5.29, SCO6475, SC4G6.17c, SCP1301, SCP153c, SCP1299, SCP155c